Relations of Homo sapiens TRIM15 in Comparative Toxicogenomics Database, through Pathway Commons
This database curates links between chemicals and genes. Its gene-to-gene pairs are inferred by rule, often only because both genes are linked to the same chemical, so the cited papers may not show a direct effect.

TRIM15 has its state changed by CXCL8 [PMID 25435355, 28238931]; HSPA1A [PMID 25435355, 31730894].
TRIM15 is affected by 2,3,7,8-tetrachlorodibenzodioxine [PMID 20106945, 21632981, 26238291, 26290441]; 3,3',4,4',5-pentachlorobiphenyl [PMID 29947894]; Arsenic [PMID 25304211]; CGP 52608 [PMID 28238834]; Resveratrol [PMID 23557933]; Zinc deficiency [PMID 18356318]; benzo[a]pyrene [PMID 25435355, 27901495]; copper(II) sulfate [PMID 19549813]; cyclosporin A [PMID 20106945]; diallyl disulfide [PMID 36758788]; dicrotophos [PMID 28302478]; hydrogen peroxide [PMID 20044591]; nitrogen oxide [PMID 28843141]; paracetamol [PMID 26690555, 29067470]; silicon dioxide [PMID 25895662].
TRIM15 is in a complex with RORA.